Biochanin A-beta-D-glucoside (cpd03184) in ModelSEED biochemistry

formula C22H22O10, charge 0, mass 446.0; SMILES COc1ccc(-c2coc3cc(O[C@@H]4O[C@H](CO)[C@@H](O)[C@H](O)[C@H]4O)cc(O)c3c2=O)cc1; InChIKey LFEUICHQZGNOHD-RECXWPGBSA-N

Synonyms: 7-(beta-D-glucopyranosyloxy)-3-(4-methoxyphenyl)-4-oxo-4H-chromen-5-olate; Biochanin A 7-O-beta-D-glucoside; Sissotrin; biochanin A 7-O-beta-D-glucoside; biochanin A-7-O-glucoside

KEGG C05376; MetaCyc CPD-4563; ChEBI 77804

Formed in:
- UDP-glucose + Biochanin A <=> UDP + Biochanin A-beta-D-glucoside (rxn04610, EC 2.4.1.170)
- Biochanin A + UDP-GLUCOSE <=> UDP + Biochanin A-beta-D-glucoside (rxn23972, EC 2.4.1.170)
- H2O + Biochanin A 7-O-(6-O-malonyl-beta-D-glucoside) <=> Malonate + Biochanin A-beta-D-glucoside (rxn23974)
Consumed in:
- Malonyl-CoA + Biochanin A-beta-D-glucoside => CoA + H+ + Biochanin A 7-O-(6-O-malonyl-beta-D-glucoside) (rxn04611, EC 2.3.1.115)
- H2O + ATP + Malonyl-CoA + Biochanin A-beta-D-glucoside => CoA + PPi + AMP + 2 H+ + Biochanin A 7-O-(6-O-malonyl-beta-D-glucoside) (rxn23973, EC 2.3.1.115)
- H2O + Biochanin A-beta-D-glucoside <=> H+ + beta-D-Glucose + Biochanin A (rxn23975)
- H2O + Biochanin A-beta-D-glucoside <=> D-Glucose + H+ + Biochanin A (rxn47715)